L-alanine biosynthesis in Shigella flexneri

Class: Amino-acid biosynthesis

Member: Glutamate-pyruvate aminotransferase AlaA, gene alaA (SF2366), UniProt P0A961, EC 2.6.1.2
  pyruvate + L-glutamate => L-alanine + 2-oxoglutarate [RHEA:19453]
  Cofactors: pyridoxal 5'-phosphate
  Location: Cytoplasm
  Evidence for the pathway: by similarity
